arf6a (ZFIN:ZDB-GENE-030131-8007)
GO-CAM causal activity model. Organism: Danio rerio.

Annotated activities:
- arf6a acts causally upstream of or within intrahepatic bile duct development [genetic interaction: PMID 26379158]